Choline and methyl group metabolism and its relation to DNA methylation and influence on regulation of gene expression: a simplified diagram
Choline nutrition programs brain development via DNA and histone methylation. Jan Krzysztof Blusztajn, et al. Cent Nerv Syst Agents Med Chem. ;12(2):82-94. PMC5612430, F1

Choline and methyl group metabolism and its relation to DNA methylation and influence on regulation of gene expression: a simplified diagram. Choline is used as a precursor of phosphatidylcholine, acetylcholine [in a reaction catalyzed by choline acetyltransferase (CHAT)], or betaine [in a reaction catalyzed by choline dehydrogenase (CHDH)]. The methyl groups of betaine are used by betaine:homocysteine S-methyltransferase (BHMT) to regenerate methionine from homocysteine. In an alternative pathway, catalyzed by vit. B12-requiring 5-methyltetrahydrofolate-homocysteine S-methyltransferase (MTR), methyltetrahydrofolate (CH3THF) is used as a methyl donor. Methionine is used as a precursor of S-adenosylmethionine (AdoMet) in a reaction catalyzed by methionine adenosyltransferase(s) (MAT1A, MAT2A or MAT2B). AdoMet is used by multiple methylating enzymes including DNA methyltransferases (DNMT1, DNMT3A, DNMT3B) that use AdoMet as a donor of methyl groups to methylate DNA at the 5-position of cytosine residues within the CpG sequences. The DNA methylation state and pattern exerts a modulatory influence on expression of multiple genes (see text). The second product of this, and all other AdoMet-requiring methylation reactions, S-adenosylhomocysteine (AdoHcy) is hydrolyzed to free homocysteine by AdoHcy hydrolase (AHCY). The metabolic pathway linking choline to DNA methylation is indicated by thick arrows.

Automatic matches of the figure's words to Homo sapiens gene names (unchecked): CHAT, BHMT, CHDH, MTR, MAT1A, MAT2A
